Glycogen biosynthesis in Corynebacterium efficiens (strain DSM 44549 / YS-314 / AJ 12310 / JCM 11189 / NBRC 100395)

Class: Glycan biosynthesis

Member: 1,4-alpha-glucan branching enzyme GlgB, gene glgB (CE1323), UniProt Q8FQ12, EC 2.4.1.18
  Transfers a segment of a (1->4)-alpha-D-glucan chain to a primary hydroxy group in a similar glucan chain.
  Evidence for the pathway: by sequence model
Member: Glucose-1-phosphate adenylyltransferase, gene glgC (CE1175), UniProt Q8FQE4, EC 2.7.7.27
  alpha-D-glucose 1-phosphate + ATP + H(+) = ADP-alpha-D-glucose + diphosphate [RHEA:12120]
  Function: Involved in the biosynthesis of ADP-glucose, a building block required for the elongation reactions to produce glycogen. Catalyzes the reaction between ATP and alpha-D-glucose 1-phosphate (G1P) to produce pyrophosphate and ADP-Glc.
  Evidence for the pathway: by sequence model
